Variations in diet cause alterations in microbiota and metabolites that follow changes in disease severity in a multiple sclerosis model
PMC5918152
